SLBP
Type: protein
Organism: Homo sapiens
Identifier: Q14493
Protein name: Histone RNA hairpin-binding protein

Targets:
1. SLBP increases the expression of H2AB1 by translation regulation. PMID 19155325
2. SLBP increases the expression of H2AB2 by translation regulation. PMID 19155325
3. SLBP increases the expression of H2AC1 by translation regulation. PMID 19155325
4. SLBP increases the expression of H2AC11 by translation regulation. PMID 19155325
5. SLBP increases the expression of H2AC12 by translation regulation. PMID 19155325
6. SLBP increases the expression of H2AC14 by translation regulation. PMID 19155325
7. SLBP increases the expression of H2AC18 by translation regulation. PMID 19155325
8. SLBP increases the expression of H2AC20 by translation regulation. PMID 19155325
9. SLBP increases the expression of H2AC21 by translation regulation. PMID 19155325
10. SLBP increases the expression of H2AC4 by translation regulation. PMID 19155325
11. SLBP increases the expression of H2AC6 by translation regulation. PMID 19155325
12. SLBP increases the expression of H2AC7 by translation regulation. PMID 19155325
13. SLBP increases the expression of H2AJ by translation regulation. PMID 19155325
14. SLBP increases the expression of H2AW by translation regulation. PMID 19155325
15. SLBP increases the expression of H2AX by translation regulation. PMID 19155325
16. SLBP increases the expression of H2AZ1 by translation regulation. PMID 19155325
17. SLBP increases the expression of H2AZ2 by translation regulation. PMID 19155325
18. SLBP increases the expression of H2BC1 by translation regulation. PMID 19155325
19. SLBP increases the expression of H2BC11 by translation regulation. PMID 19155325
20. SLBP increases the expression of H2BC12 by translation regulation. PMID 19155325
21. SLBP increases the expression of H2BC13 by translation regulation. PMID 19155325
22. SLBP increases the expression of H2BC14 by translation regulation. PMID 19155325
23. SLBP increases the expression of H2BC15 by translation regulation. PMID 19155325
24. SLBP increases the expression of H2BC17 by translation regulation. PMID 19155325
25. SLBP increases the expression of H2BC18 by translation regulation. PMID 19155325
26. SLBP increases the expression of H2BC20P by translation regulation. PMID 19155325
27. SLBP increases the expression of H2BC21 by translation regulation. PMID 19155325
28. SLBP increases the expression of H2BC3 by translation regulation. PMID 19155325
29. SLBP increases the expression of H2BC4 by translation regulation. PMID 19155325
30. SLBP increases the expression of H2BC5 by translation regulation. PMID 19155325
31. SLBP increases the expression of H2BC9 by translation regulation. PMID 19155325
32. SLBP increases the expression of H2BE1 by translation regulation. PMID 19155325
33. SLBP increases the expression of H2BS1 by translation regulation. PMID 19155325
34. SLBP increases the expression of H2BU1 by translation regulation. PMID 19155325
35. SLBP increases the expression of H2BW1 by translation regulation. PMID 19155325
36. SLBP increases the expression of H2BW2 by translation regulation. PMID 19155325
37. SLBP increases the expression of H3-2 by translation regulation. PMID 19155325
38. SLBP increases the expression of H3-3A by translation regulation. PMID 19155325
39. SLBP increases the expression of H3-4 by translation regulation. PMID 19155325
40. SLBP increases the expression of H3-5 by translation regulation. PMID 19155325
41. SLBP increases the expression of H3C1 by translation regulation. PMID 19155325
42. SLBP increases the expression of H3C15 by translation regulation. PMID 19155325
43. SLBP increases the expression of H3Y1 by translation regulation. PMID 19155325
44. SLBP increases the expression of H3Y2 by translation regulation. PMID 19155325
45. SLBP increases the expression of H4C1 by translation regulation. PMID 19155325
46. SLBP increases the expression of Histone H2A (protein family) by translation regulation. PMID 19155325
47. SLBP increases the expression of Histone H2B (protein family) by translation regulation. PMID 19155325
48. SLBP increases the expression of Histone H3 (protein family) by translation regulation. PMID 19155325